CD97 antigen (gene CD97, UniProt P48960, HMDBP10744, locus 19p13); also called CD97 antigen, CD97 antigen subunit alpha, CD97 antigen subunit beta, Leukocyte antigen CD97

Organism: Homo sapiens
Location: extracellular space; CD97 antigen subunit alpha:Secreted
General function: Involved in calcium ion binding
Specific function: Receptor potentially involved in both adhesion and signaling processes early after leukocyte activation. Plays an essential role in leukocyte migration
Domains: EGF_CA (PF07645), 7tm_2 (PF00002), GPS (PF01825)

Associated metabolites:
Chondroitin

Gene Ontology:
Component: cell part; membrane
Function: calcium ion binding; signal transducer activity; cation binding; receptor activity; transmembrane receptor activity; g-protein coupled receptor activity; ion binding; metal ion binding; binding; molecular transducer activity
Process: signaling pathway; neuropeptide signaling pathway; g-protein coupled receptor protein signaling pathway; cell surface receptor linked signaling pathway; signaling

References:
PMID 19159218, PMID 19349973, PMID 14702039, PMID 15489334, PMID 18669648, PMID 18691976, PMID 15057824, PMID 7636245, PMID 8786105, PMID 8955192, PMID 11297558, PMID 12829604, PMID 14647991